A lipid-related gene of Danio rerio (LIPID MAPS Proteome Database).

EC Number: 2.3.1.181
Catalytic Activity: Octanoyl-[acyl-carrier-protein] + protein = protein N(6)-(octanoyl)lysine + [acyl-carrier-protein].
Function: Catalyzes the transfer of endogenously produced octanoic acid from octanoyl-acyl-carrier-protein onto the lipoyl domains of lipoate-dependent enzymes. Lipoyl-ACP can also act as a substrate although octanoyl-ACP is likely to be the physiological substrate (By similarity). {ECO:0000250}.
Pathway: Protein modification; protein lipoylation via endogenous pathway; protein N(6)-(lipoyl)lysine from octanoyl-[acyl-carrier- protein]: step 1/2.
Similarity: Belongs to the LipB family. {ECO:0000305}.
Similarity: Contains 1 BPL/LPL catalytic domain. {ECO:0000255 PROSITE-ProRule:PRU01067}.
Subcellular Location: Mitochondrion {ECO:0000305}.
KEGG pathways: Lipoic acid metabolism; Metabolic pathways
GO function: ligase activity (IEA); lipoyl(octanoyl) transferase activity (IEA); octanoyltransferase activity (IEA)
GO process: cellular protein modification process (IEA); lipoate biosynthetic process (IEA)
GO component: mitochondrion (IEA)
Domains: Biotin/lipoate A/B protein ligase; Octanoyltransferase; Octanoyltransferase, conserved site

The entry described above is lipt2, lipoyl(octanoyl) transferase 2 (putative) (Danio rerio).